Complex: GluK1-GluK3-GluK5 glutamate ionotropic kainate-type receptor complex
Organism: Rattus norvegicus
Complex Portal accession: CPX-8608
Also called: GRIK1/3/5 receptor complex; GluK1/K3/K5 receptor complex; KAR receptor complex; Glutamate receptor complex
Assembly: Heterotetramer

An ionotropic glutamate receptor which localizes either post-synaptically to drive synaptic depolarization or pre-synaptically to regulate neurotransmitter release. Belonging to the kainate-type glutamate receptors (KARs) sub-family, GluKs are ligand-gated cation channels activated by the neurotransmitter l-glutamate. GluKs play complex roles in neural development and CNS function.

Properties: Binding to L-glutamate results in a conformational change which leads to the opening of the cation channel. This causes the conversion of a chemical signal into an electrical impulse and an influx of calcium and sodium ions, leading to membrane depolarization. The receptor then desensitizes rapidly and enters a transient inactive state, characterized by the presence of the bound agonist. GluK5 is an obligate heterotetramer which requires GluKs 1-3 to reach the neuronal surface. GluK1/K3/K5 tetramers are thought to form in any combination of a 2:1:1, 1:2:1 or a 1:1:2 stoichiometry.

Gene Ontology: kainate selective glutamate receptor complex (GO:0032983); glutamatergic synapse (GO:0098978); glutamate receptor signaling pathway (GO:0007215); glutamate binding (GO:0016595); kainate selective glutamate receptor activity (GO:0015277)

Components:
Grik1 (Glutamate receptor ionotropic, kainate 1, UniProt P22756), 2 copies
Grik3 (Glutamate receptor ionotropic, kainate 3, UniProt P42264), 2 copies
Grik5 (Glutamate receptor ionotropic, kainate 5, UniProt Q63273), 2 copies

Evidence: physical interaction evidence used in manual assertion (ECO:0000353); intact:EBI-48421526
References: PMID 34706237